Acquisition of bicarbonate

Organism: Bacillus subtilis 168
Source: SubtiWiki functional category

Parent categories: Metabolism > Carbon metabolism

Genes and their functions:
- ndhF (BSU_01830): uptake of bicarbonate
   product: subunit of a Na+:bicarbonate transporter
   reaction: uptake of bicarbonate (with MpsB) [PMID 34287032]
   cofactors: FMN or FAD [PMID 21635694]
   localization: cell membrane (according to UniProt)
- ybcC (BSU_01845): uptake of bicarbonate
   product: subunit of a Na+:bicarbonate transporter
   reaction: uptake of bicarbonate (with MpsA) [PMID 34287032]
- ybcF (BSU_01860): unknown
- ytiB (BSU_30690): unknown
   EC: 4.2.1.1
   reaction: H+ + hydrogencarbonate => CO2 + H2O (according to UniProt)
- yvdA (BSU_34670): unknown
   reaction: H+ + hydrogencarbonate => CO2 + H2O (according to UniProt)
